MIER1 (mesoderm induction early response 1 homolog (Xenopus laevis))
Signalling relations curated in SPIKE. Organism: Homo sapiens.

Upstream: ATR regulates (effect not stated) MIER1 by phosphorylation. Stokes et al (Comb Lab) [Stokes 2007, PMID 18077418]